Various analyses performed in the study
Integrative genomics approach identifies conserved transcriptomic networks in Alzheimer’s disease. Samuel Morabito, et al. Hum Mol Genet. 2020 Sep 1;29(17):2899-2919. PMC7566321, F1

Schematic representation of the various analyses performed in the study. Consensus weighted gene co-expression network analysis (cWGCNA) with datasets from three different studies—Mayo Clinic Brain Bank (Mayo) temporal cortex (TC); Religious Orders Study and Memory and Aging Project (ROSMAP) prefrontal cortex (PFC); Mount Sinai School of Medicine (MSSM) para-hippocampal gyrus (PHG), inferior frontal gyrus (IFG), superior temporal gyrus (STG) and frontal pole (FP)—identified Alzheimer’s disease (AD)-associated modules. Distinct cell-types were detected using single-nuclei RNA-sequencing (snRNA-seq) from postmortem human brain tissue revealing cell-type proportion changes in AD. Disease-associated modules and cell-type clusters were used for functional pathway analysis in addition to GWAS enrichment, transcription factor binding site enrichment and validation in published datasets.
